MNXR206782: reaction in the MetaNetX namespace

Reaction: GDP (MNXM1103285) + Reduced thioredoxin (MNXM1564115) = Oxidized thioredoxin (MNXM1564114) + dGDP (MNXM436) + H2O (WATER)
Not balanced or not checked.

The same reaction in each source database:
- VMH RNDR2: GDP + Reduced thioredoxin => Water + dGDP + Oxidized thioredoxin
- VMH r1432: Water + dGDP + Oxidized thioredoxin => GDP + Reduced thioredoxin
